Pathway figure: Schematic overview of the pathway linking IMMP2L to senescence
Paper: IMMP2L: a mitochondrial protease suppressing cellular senescence. Valentina Sica, et al. Cell Res. 2018 Jun;28(6):607-608. PMC5993724, Fig. 1

Caption: Schematic overview of the pathway linking IMMP2L to senescence. Inactivation or inhibition of IMMP2L causes the inhibition of the expression and function of GPD2, thereby inducing metabolic reprogramming of the cell. Suppression of IMMP2L also leads to the selective inactivation of the pro-death function of AIF. Together, these alterations cause cellular senescence. The molecular links to the upregulation of CDK inhibitors and the SASP remain to be established
